# L-tryptophan
Type: metabolite

Targets:
1. CaS receptor [CASR] (allosteric modulator, positive; pKd 2.6-4.4; human; PMID 10781086, 15234970)
2. GPR139 [GPR139] (agonist; pEC50 3.7; human; PMID 24826842)
3. GPR139 [GPR139] (agonist; pIC50 4.6; human; PMID 26349500)
4. GPR139 [GPR139] (agonist; pKi 3.1; human; PMID 26349500)
5. Proton-coupled Amino acid Transporter 1 [SLC36A1] (inhibitor, inhibition, non-selective; pKi 2.3; human; PMID 16126914)